A compound

Properties
Formula: C15H21N5O7S
Exact mass: 415.1162
Mol weight: 415.4215

Reactions
7-Deoxycylindrospermopsin + 2-Oxoglutarate + Oxygen <=> this compound + Succinate + CO2 (R12509, EC 1.14.11.70)

Classification
Natural toxins > Cyanotoxins > Alkaloids > Others

Name of this compound: Cylindrospermopsin
KEGG compound C19999
Also called: (2aS,3R,4S,5aS,7R)-7-[(R)-(2,6-Dioxo-1,2,3,6-tetrahydropyrimidin-4-yl)(hydroxy)methyl]-3-methyl-2a,3,4,5,5a,6,7,8-octahydro-2H-1,8,8b-triazaacenaphthylen-4-yl hydrogen sulfate

Cross-references
CAS: 143545-90-8
PubChem: 135626465
ChEBI: 88046
